Follicle Stimulating Hormone, type 1 receptor complex
Organism: Homo sapiens
Complex Portal accession: CPX-26649
Also called: FSH-Follitropin receptor complex; FSH-LGR1 complex
Assembly: Homotrimer

Gonadotropin-receptor complex. Follicle stimulating hormone (FSH) mediates a diverse range of functions by binding to one of four FSH receptor (FSHR) isoforms. Canonical FSHR (FSHR-1) is expressed on the granulosa cell surface in ovaries and the Sertoli cell surface in testes. FSHR-1 activation leads to dissociation of the heterotrimeric inhibitory G (Gi) protein resulting in Gi-alpha activation of adenylyl cyclase and a consequent elevation in cyclic adenosine monophosphate (cAMP) levels and a consequent increase in steroid production necessary for follicular growth and ovulation in women. The canonical FSHR (FSHR-1) is expressed only in ovarian granulosa and testicular Sertoli cells and its primary function is to participate in follicular development and granulosa cell differentiation. Loss-of-function in the FSH-FSHR pathway is linked to hypogonadism characterized by absent or incomplete sexual maturation by the expected age, as well as amenorrhea-associated ovarian dysgenesis and ovarian cancer.

Properties: Canonical FSHR is a Gi protein coupled receptor with a long extracellular domain (ECD), a 7-transmembrane domain, 3-short intracellular loops, 3-extra loops as well as an intracellular tail. FSH first binds to the high-affinity hormone-binding subdomain of FSHR, leading to FSH's conformational change forming a sulfated tyrosine (sTyr) binding pocket. FSHR then inserts its sTyr (Tyr-335) into the hydrophobic FSH nascent pocket, eventually leading to receptor activation. Monomeric and trimeric FSHR mediate FSH activity: constitutively expressed trimeric FSHR binds deglycosylated FSH with an increased capacity compared to fully glycosylated FSH. Dissociated monomeric FSHR binds glycosylated FSH 3-fold higher than deglycosyated FSH, enhancing FSH-FSHR binding and signalling 3-fold.

Gene Ontology: receptor complex (GO:0043235); follicle-stimulating hormone receptor activity (GO:0004963); ovarian follicle development (GO:0001541); spermatogenesis (GO:0007283); G protein-coupled receptor signaling pathway (GO:0007186)

Components:
the complex Follicle-stimulating hormone complex (CPX-665), 1 copy
FSHR (Follicle-stimulating hormone receptor, UniProt P23945-1), 3 copies

All protein subunits: CGA, FSHB, FSHR
Reactome: R-HSA-391365
PDB structures: 4AY9, 4MQW, 1XWD
Evidence: physical interaction evidence used in manual assertion (ECO:0000353); intact:EBI-1041469
References: PMID 15662415, PMID 22802634, PMID 24692546, PMID 35002517, PMID 34717708